# nitroalkane oxidase
KEGG ortholog K19823
Symbol: NAO
EC: 1.7.3.1

Reactions catalysed
* Nitroalkane + H2O + Oxygen <=> Aldehyde + Nitrite + Hydrogen peroxide (R10388)
* Nitroalkane + H2O + Oxygen <=> Ketone + Nitrite + Hydrogen peroxide (R10389)

Pathways
* Nitrogen metabolism (map00910)
* Metabolic pathways (map01100)

Functional classification
* Enzymes > 1. Oxidoreductases > 1.7  Acting on other nitrogenous compounds as donors > 1.7.3  With oxygen as acceptor > 1.7.3.1  nitroalkane oxidase

Cross-references
* GO: 0052664

References
* Daubner SC et al. Cloning of nitroalkane oxidase from Fusarium oxysporum identifies a new member of the acyl-CoA dehydrogenase superfamily. Proc Natl Acad Sci U S A 99:2702-7 (2002) PMID:11867731
